MNXR205300: reaction in the MetaNetX namespace

Reaction: (25R)-3alpha,7alpha-dihydroxy-5beta-cholestan-26-oyl-CoA (MNXM1104095) = (25S)-3alpha,7alpha-Dihydroxy-5beta-cholestanoyl-CoA (MNXM1560519)
Mass and charge balanced.
Compounds:
- (25R)-3alpha,7alpha-dihydroxy-5beta-cholestan-26-oyl-CoA (MNXM1104095; chebi:58752), C48H76N7O19P3S, charge -4, SMILES C[C@H](CCC[C@@H](C)[C@H]1CC[C@H]2[C@@H]3[C@H](O)C[C@@H]4C[C@H](O)CC[C@]4(C)[C@H]3CC[C@]12C)C(=O)SCCNC(=O)CCNC(=O)[C@H](O)C(C)(C)COP(=O)([O-])OP(=O)([O-])OC[C@H]1O[C@@H](N2C=NC3=C2N=CN=C3N)[C@H](O)[C@@H]1OP(=O)([O-])[O-]
- (25S)-3alpha,7alpha-Dihydroxy-5beta-cholestanoyl-CoA (MNXM1560519; vmhM:M00617), C48H76N7O19P3S, charge -4, SMILES C[C@H](CCC[C@H](C)C(=O)SCCN=C([O-])CCN=C([O-])C(O)C(C)(C)COP(=O)(O)OP(=O)(O)OC[C@H]1OC(N2C=NC3=C(N)N=CN=C32)C(O)C1OP(=O)([O-])[O-])[C@H]1CC[C@H]2C3[C@H](O)C[C@@H]4C[C@H](O)CCC4(C)[C@H]3CCC12C

The same reaction in each source database:
- VMH HMR_1703: 3alpha,7alpha-Dihydroxy-5beta-cholestanoyl-CoA => (25S)-3alpha,7alpha-Dihydroxy-5beta-cholestanoyl-CoA
